References for The GALA Synthetic Peptide (GALA) Family (TC 1.D.138)
============================================================

Deplazes, E., L.M. Hartmann, C.G. Cranfield, and A. Garcia. (2020). Structural Characterization of a Cation-Selective, Self-Assembled Peptide Pore in Planar Phospholipid Bilayers. J Phys Chem Lett 11: 8152-8156.
Li, W., F. Nicol, and F.C. Szoka, Jr. (2004). GALA: a designed synthetic pH-responsive amphipathic peptide with applications in drug and gene delivery. Adv Drug Deliv Rev 56: 967-985.